MNXR105423: Postulated transport reaction

Reaction: (25R)-3alpha,7alpha-dihydroxy-5beta-cholestan-26-oyl-CoA [side 1] + H(+) [side 2] + ADP [side 2] + phosphate [side 2] = (25R)-3alpha,7alpha-dihydroxy-5beta-cholestan-26-oyl-CoA [side 2] + ATP [side 2] + H2O [side 2]
Mass and charge balanced. Transport between compartments.
Compounds:
- (25R)-3alpha,7alpha-dihydroxy-5beta-cholestan-26-oyl-CoA (MNXM1104095; chebi:58752), C48H76N7O19P3S, charge -4, SMILES C[C@H](CCC[C@@H](C)[C@H]1CC[C@H]2[C@@H]3[C@H](O)C[C@@H]4C[C@H](O)CC[C@]4(C)[C@H]3CC[C@]12C)C(=O)SCCNC(=O)CCNC(=O)[C@H](O)C(C)(C)COP(=O)([O-])OP(=O)([O-])OC[C@H]1O[C@@H](N2C=NC3=C2N=CN=C3N)[C@H](O)[C@@H]1OP(=O)([O-])[O-]
- H(+) (MNXM1; mnx:PROTON), H, charge 1, SMILES [H+]
- ADP (MNXM40333; chebi:456216), C10H12N5O10P2, charge -3, SMILES NC1=NC=NC2=C1N=CN2[C@@H]1O[C@H](COP(=O)([O-])OP(=O)([O-])[O-])[C@@H](O)[C@H]1O
- phosphate (MNXM9; chebi:43474), HO4P, charge -2, SMILES [H]OP(=O)([O-])[O-]
- ATP (MNXM3; chebi:30616), C10H12N5O13P3, charge -4, SMILES NC1=NC=NC2=C1N=CN2[C@@H]1O[C@H](COP(=O)([O-])OP(=O)([O-])OP(=O)([O-])[O-])[C@@H](O)[C@H]1O
- H2O (WATER; mnx:WATER), H2O, charge 0, SMILES [H]O[H]

The same reaction in each source database:
- BiGG r1012 (Postulated transport reaction): H+ [endoplasmic reticulum] + Phosphate [endoplasmic reticulum] + ADP C10H12N5O10P2 [endoplasmic reticulum] + 3alpha,7alpha-Dihydroxy-5beta-cholestanoyl-CoA [peroxisome] = H2O H2O [endoplasmic reticulum] + ATP C10H12N5O13P3 [endoplasmic reticulum] + 3alpha,7alpha-Dihydroxy-5beta-cholestanoyl-CoA [endoplasmic reticulum]
- VMH r1012: Water [endoplasmic reticulum] + 3alpha,7alpha-Dihydroxy-5beta-cholestanoyl-CoA [endoplasmic reticulum] + ATP [endoplasmic reticulum] => 3alpha,7alpha-Dihydroxy-5beta-cholestanoyl-CoA [peroxisome] + ADP [endoplasmic reticulum] + h [endoplasmic reticulum] + hydrogenphosphate [endoplasmic reticulum]
